Curated chemical-gene interactions, Comparative Toxicogenomics Database
Organism: Rattus norvegicus

Effects on cell and tissue processes:
- Linseed Oil inhibits the reaction [[Streptozocin affects amino acid metabolic process] which results in decreased abundance of the compound], in Serum (PMID 25669659)
- [Streptozocin affects amino acid metabolic process] which results in decreased abundance of the compound, in Serum (PMID 25669659)

Compound: pentosidine (MeSH C062187)
